CBFA2T3 (CBFA2/RUNX1 partner transcriptional co-repressor 3)
Homo sapiens, CollecTRI2

Regulator class: transcription cofactor
Content: signed links from curated resources and from text mining of abstracts (ExTRI2); counts in brackets are statements of an increase or a decrease

Activated targets (8):
- CDKN1A (cyclin dependent kinase inhibitor 1A): ExTRI2; PMID 16407974
- GABRE (gamma-aminobutyric acid type A receptor subunit epsilon): ExTRI2; PMID 31719049
- GFI1B (growth factor independent 1B transcriptional repressor): ExTRI2; PMID 16407974
- MIRLET7E (microRNA let-7e): ExTRI2; PMID 24251106
- MLIP (muscular LMNA interacting protein): ExTRI2; PMID 16407974
- NCAM1 (neural cell adhesion molecule 1): ExTRI2; PMID 31719049
- TCF7 (transcription factor 7): ExTRI2; PMID 36126774
- VEGFA (vascular endothelial growth factor A): ExTRI2; PMID 23318133, 31140835

Repressed targets (21):
- ITGAM (integrin subunit alpha M): ExTRI2; PMID 24980046
- GATA1 (GATA binding protein 1): ExTRI2; PMID 31662298, 21059912
- PF4 (platelet factor 4): ExTRI2 (0 up, 2 down); PMID 18625887
- E2F2 (E2F transcription factor 2): ExTRI2; PMID 22266796
- HIF1A (hypoxia inducible factor 1 subunit alpha): ExTRI2; PMID 25974097
- PDK1 (pyruvate dehydrogenase kinase 1): ExTRI2 (0 up, 3 down); PMID 25974097, 23840896
- ID2 (inhibitor of DNA binding 2): ExTRI2 (1 up, 2 down); PMID 24980046
- GATA2 (GATA binding protein 2): ExTRI2; PMID 32960220
- EPB42 (erythrocyte membrane protein band 4.2): ExTRI2, IntAct; PMID 19799863, 24492606
- PFKFB3 (6-phosphofructo-2-kinase/fructose-2,6-biphosphatase 3): ExTRI2 (0 up, 3 down); PMID 25974097, 23840896
- MED1 (mediator complex subunit 1): ExTRI2; PMID 32960220
- TCF12 (transcription factor 12): ExTRI2, TRRUST (0 up, 2 down); PMID 18456661, 27572702
- PFKFB4 (6-phosphofructo-2-kinase/fructose-2,6-biphosphatase 4): ExTRI2 (0 up, 3 down); PMID 25974097, 23840896
- SPI1 (Spi-1 proto-oncogene): ExTRI2; PMID 32960220, 31662298, 36158200
- CXCL3 (C-X-C motif chemokine ligand 3): ExTRI2; PMID 22833394
- GFI1 (growth factor independent 1 transcriptional repressor): ExTRI2; PMID 16966434
- RUNX1T1 (RUNX1 partner transcriptional co-repressor 1): ExTRI2; PMID 22443175
- LDB1 (LIM domain binding 1): ExTRI2; PMID 32960220
- RARA (retinoic acid receptor alpha): ExTRI2; PMID 32434928
- SLC4A1 (solute carrier family 4 member 1 (Diego blood group)): ExTRI2; PMID 24492606
- ZNF652 (zinc finger protein 652): TRRUST; PMID 20116376

Targets with no sign in the literature, given a negative sign by the database's default rules (9):
- APP (amyloid beta precursor protein): ExTRI2; PMID 31370031
- CEBPA (CCAAT enhancer binding protein alpha): ExTRI2; PMID 31662298
- CEBPB (CCAAT enhancer binding protein beta): ExTRI2; PMID 36158200
- ERG (ETS transcription factor ERG): ExTRI2; PMID 31662298
- FOLR1 (folate receptor alpha): ExTRI2; PMID 36136600
- HBB (hemoglobin subunit beta): ExTRI2; PMID 32960220
- PRDM14 (PR/SET domain 14): ExTRI2; PMID 31015254
- RHEBL1 (RHEB like 1): ExTRI2; PMID 24127550
- RXRA (retinoid X receptor alpha): ExTRI2; PMID 32434928
